# References for The Coronavirus Membrane Matrix-Protein (M-Protein) Family (TC 1.A.117)

Barrantes, F.J. (2021). Structural biology of coronavirus ion channels. Acta Crystallogr D Struct Biol 77: 391-402.
Fung, T.S. and D.X. Liu. (2018). Post-translational modifications of coronavirus proteins: roles and function. Future Virol 13: 405-430.
Kuo, L. and P.S. Masters. (2010). Evolved variants of the membrane protein can partially replace the envelope protein in murine coronavirus assembly. J. Virol. 84: 12872-12885.
Rabaan, A.A., S.H. Al-Ahmed, S. Haque, R. Sah, R. Tiwari, Y.S. Malik, K. Dhama, M.I. Yatoo, D.K. Bonilla-Aldana, and A.J. Rodriguez-Morales. (2020). SARS-CoV-2, SARS-CoV, and MERS-COV: A comparative overview. Infez Med 28: 174-184.
Rath, S.L., M. Tripathy, and N. Mandal. (2022). How Does Temperature Affect the Dynamics of SARS-CoV-2 M Proteins? Insights from Molecular Dynamics Simulations. J. Membr. Biol. 255: 341-356.
Shen, L., J.D. Bard, T.J. Triche, A.R. Judkins, J.A. Biegel, and X. Gai. (2021). Emerging variants of concern in SARS-CoV-2 membrane protein: a highly conserved target with potential pathological and therapeutic implications. Emerg Microbes Infect 10: 885-893.
Zhang, Z., N. Nomura, Y. Muramoto, T. Ekimoto, T. Uemura, K. Liu, M. Yui, N. Kono, J. Aoki, M. Ikeguchi, T. Noda, S. Iwata, U. Ohto, and T. Shimizu. (2022). Structure of SARS-CoV-2 membrane protein essential for virus assembly. Nat Commun 13: 4399.